Organism: Chlamydia pneumoniae (Chlamydophila pneumoniae)

Sub-pathway: CTP from cytidine
Step 1 of 3: Uridine kinase, gene udk (CPn_0735), UniProt Q9Z7H0, EC 2.7.1.48
  uridine + ATP = UMP + ADP + H(+) [RHEA:16825]
  cytidine + ATP = CMP + ADP + H(+) [RHEA:24674]
  Location: Cytoplasm
  Evidence for the pathway: by sequence model

Pathway: CTP biosynthesis via salvage pathway (pyrimidine metabolism) in Chlamydia pneumoniae (Chlamydophila pneumoniae).
